MNXR119137: 2-monoacylglycerol acyltransferase

Reaction: 2-(9Z-octadecenoyl)-glycerol (MNXM12267) + (9Z)-octadecenoyl-CoA (MNXM1364155) = CoA (MNXM727276) + 1,2-di-(9Z-octadecenoyl)-sn-glycerol (MNXM741599)
Mass and charge balanced.
Compounds:
- 2-(9Z-octadecenoyl)-glycerol (MNXM12267; chebi:73990), C21H40O4, charge 0, SMILES CCCCCCCC/C=C\CCCCCCCC(=O)OC(CO)CO
- (9Z)-octadecenoyl-CoA (MNXM1364155; chebi:57387), C39H64N7O17P3S, charge -4, SMILES CCCCCCCC/C=C\CCCCCCCC(=O)SCCNC(=O)CCNC(=O)[C@H](O)C(C)(C)COP(=O)([O-])OP(=O)([O-])OC[C@H]1O[C@@H](N2C=NC3=C2N=CN=C3N)[C@H](O)[C@@H]1OP(=O)([O-])[O-]
- CoA (MNXM727276; chebi:57287), C21H32N7O16P3S, charge -4, SMILES CC(C)(COP(=O)([O-])OP(=O)([O-])OC[C@H]1O[C@@H](N2C=NC3=C2N=CN=C3N)[C@H](O)[C@@H]1OP(=O)([O-])[O-])[C@@H](O)C(=O)NCCC(=O)NCCS
- 1,2-di-(9Z-octadecenoyl)-sn-glycerol (MNXM741599; chebi:52333), C39H72O5, charge 0, SMILES CCCCCCCC/C=C\CCCCCCCC(=O)OC[C@H](CO)OC(=O)CCCCCCC/C=C\CCCCCCCC
EC numbers: 2.3.1.22 (2-acylglycerol O-acyltransferase)

The same reaction in each source database:
- MetaCyc RXN-15090 (2-monoacylglycerol acyltransferase): 2-oleoylglycerol + oleoyl-CoA => 1,2-dioleoylglycerol + coenzyme A
- Rhea 37911: 2-(9Z-octadecenoyl)-glycerol + (9Z)-octadecenoyl-CoA = 1,2-di-(9Z-octadecenoyl)-sn-glycerol + CoA
- ModelSEED rxn45651 (2-monoacylglycerol acyltransferase): cis-octadec-9-enoyl-coa + 2-mono-C18:1 = CoA + 1,2-diolein
